Relations of Homo sapiens STAP1 in Comparative Toxicogenomics Database, through Pathway Commons
This database curates links between chemicals and genes. Its gene-to-gene pairs are inferred by rule, often only because both genes are linked to the same chemical, so the cited papers may not show a direct effect.

STAP1 is affected by 17beta-estradiol [PMID 21453500]; Aflatoxin B2 alpha [PMID 30157460]; Arsenic Trioxide [PMID 15761015]; CGP 52608 [PMID 28238834]; S-(1,2-dichlorovinyl)-L-cysteine [PMID 35811015]; aflatoxin B1 [PMID 27153756]; all-trans-retinoic acid [PMID 33167477]; benzo[a]pyrene [PMID 27901495, 30157460]; benzo[e]pyrene [PMID 30157460]; bisphenol A [PMID 31601247]; bisphenol F [PMID 31601247]; formaldehyde [PMID 27905399]; methapyrilene [PMID 30157460]; methotrexate [PMID 24449571]; nickel atom [PMID 24768652]; paracetamol [PMID 26690555, 34724096]; progesterone [PMID 21453500].
STAP1 is in a complex with RORA.